Hydrogen sulfide biosynthesis in Ignicoccus hospitalis (strain KIN4/I / DSM 18386 / JCM 14125)

Class: Sulfur metabolism

Sub-pathway: sulfite from sulfate
Step 1 of 3: Sulfate adenylyltransferase, gene sat (Igni_0970), UniProt A8AB48, EC 2.7.7.4
  sulfate + ATP + H(+) = adenosine 5'-phosphosulfate + diphosphate [RHEA:18133]
  Evidence for the pathway: by sequence model
